Reactions with no subsystem in Escherichia coli UMNK88
Subsystem of iUMNK88_1353, a genome-scale metabolic model of Escherichia coli UMNK88. It holds 13 reactions and 8 genes.

reaction | equation | compartment | EC | gene rule | PMID
Sucrose hydrolyzing enzyme | H2O + Sucrose C12H22O11 -> D-Fructose + D-Glucose | cytosol | 3.2.1.26, 3.2.1.10, 2.4.1.9, 2.4.1.10, 3.2.1.48, 3.2.1.20, 2.4.1.4 | rafD | -
LPS heptose kinase II (LPS core synthesis) | ATP + Heptosyl-phospho-heptosyl-heptosyl-kdo2-lipidA -> ADP + H+ + Phospho-heptosyl-phospho-heptosyl-heptosyl-kdo2-lipidA | cytosol | - | rfaY | -
Glucosyltransferase II (LPS core synthesis) | Galactosyl-glucosyl-inner core oligosaccharide lipid A + UDPglucose -> Glucosyl-galactosyl-glucosyl-inner core oligosaccharide lipid A + H+ + UDP | cytosol | - | rfaI | -
Glucosyltransferase III (LPS core synthesis) | Glucosyl-galactosyl-glucosyl-inner core oligosaccharide lipid A + UDPglucose -> Glucosyl-glucosyl-galactosyl-glucosyl-inner core oligosaccharide lipid A + H+ + UDP | cytosol | - | UMNK88_4410 | -
L-sorbosone dehydrogenase | NADP+ + D-Sorbitol 6-phosphate -> H+ + NADPH + Sorbose 1-phosphate | cytosol | - | UMNK88_4867 | -
Aminoacetaldehyde oxidation | Aminoacetaldehyde + H2O + NAD+ -> Glycine + 2 H+ + NADH | cytosol | - | UMNK88_4374 | -
Glyoxylate oxidase | Glyoxylate + H2O + NAD+ -> 2 H+ + NADH + Oxalate | cytosol | - | UMNK88_4374 | -
4-Aminobutyraldehyde:NAD+ oxidoreductase | 4-Aminobutanal + H2O + NADP+ -> 4-Aminobutanoate + 2 H+ + NADPH | cytosol | 1.2.1.3 | UMNK88_4374 | -
D-Glyceraldehyde dehydrogenase | D-Glyceraldehyde + H2O + NAD+ -> (R)-Glycerate + 2 H+ + NADH | cytosol | 1.2.1.3 | UMNK88_4374 | -
URFGTT | 2-Octaprenyl-6-methoxy-1,4-benzoquinone + S-Adenosyl-L-methionine -> 2-Octaprenyl-3-methyl-6-methoxy-1,4-benzoquinone + S-Adenosyl-L-homocysteine + H+ | cytosol | 2.1.1.163, 2.1.1.201 | UMNK88_4663 | -
S-adenosylmethione:2-demethylmenaquinone methyltransferase | 2-Demethylmenaquinone 8 + S-Adenosyl-L-methionine -> S-Adenosyl-L-homocysteine + H+ + Menaquinone 8 | cytosol | - | UMNK88_4663 | -
Cellobiose transport via PEP:Pyr PTS | Cellobiose [extracellular space] + Phosphoenolpyruvate [cytosol] -> 6-Phospho-beta-D-glucosyl-(1,4)-D-glucose [cytosol] + Pyruvate [periplasm] | several | - | UMNK88_1958 | -
Imidazole acetaldeyde dehydrogenase | H2O + Imidazole-4-acetaldehyde + NAD+ -> 2 H+ + Imidazole-4-acetate + NADH | cytosol | 1.2.1.3 | UMNK88_4374 | -

Genes: rafD, rfaY, rfaI, UMNK88_4867, UMNK88_4374, UMNK88_4410, UMNK88_4663, UMNK88_1958